Molecular Mechanisms Underlying Mitochondrial Transport Protein Dysfunction in Cardiovascular Pathogenesis
Mitochondrial Transport Proteins in Cardiovascular Diseases: Metabolic Gatekeepers, Pathogenic Mediators and Therapeutic Targets. Yue Pei, et al. Int J Mol Sci. 2025 Sep;26(17). PMC12429345, F1

Molecular Mechanisms Underlying Mitochondrial Transport Protein Dysfunction in Cardiovascular Pathogenesis. ↓ indicates down-regulation; ↑ indicates up-regulation. Yellow text denotes channel or carrier proteins; blue text indicates key mechanisms; red text signifies downstream effects and consequences. (A) Calcium dysregulation: Hyperactivity of the MCU complex induces mitochondrial Ca2+ overload, triggering prolonged opening of mPTP. Deficiency in NCLX impairs Ca2+ efflux, exacerbating Ca2+ overload and oxidative stress in heart failure. and subsequent apoptosis. Dysfunction of VDACs disrupts sarcoplasmic reticulum (SR)-mitochondria Ca2+ coupling, leading to impaired excitation-contraction coupling and contractile dysfunction. (B) Redox imbalance: Oligomerization of VDAC1 on the OMM increases permeability, facilitating ROS leakage and contributing to endothelial damage. Downregulation of UCP2/3 elevates ΔΨm, promoting reverse electron transfer (RET)-dependent ROS bursts, particularly from complex I. (C) Metabolic reprogramming: Dysfunction of ANT reduces ADP/ATP exchange across the IMM, impairing OXPHOS efficiency and contributing to bioenergetic failure in heart failure. Deficiency in SLC25A20 suppresses mitochondrial fatty acid β-oxidation, leading to toxic lipid intermediate accumulation in diabetic cardiomyopathy. Dysregulation of MCU complex shifts cardiac energy metabolism towards less efficient glycolysis, promoting pathological hypertrophy. (D) Inflammation: VDAC1 oligomerization facilitates mtDNA leakage into the cytosol. Cytosolic mtDNA activates the cyclic GMP-AMP synthase (cGAS)-stimulator of interferon genes (STING) pathway, driving NLRP3 inflammasome activation, pro-inflammatory cytokine release, and vascular inflammation, destabilizing atherosclerotic plaques. (E) Vascular dysfunction: Reduced activity of the MCU complex lowers mitochondrial matrix Ca2+ levels. This inhibits Ca2+-dependent activation of PDH, suppressing the TCA cycle. ADP, Adenosine diphosphate; ANT, Adenine nucleotide translocator; ATP, Adenosine triphosphate; Ca2+, Calcium ion; cGAS, Cyclic GMP-AMP synthase; CypD, Cyclophilin D; ΔΨm, Mitochondrial membrane potential; eNOS, Endothelial nitric oxide synthase; HF, Heart failure; IMM, Inner mitochondrial membrane; MCU, Mitochondrial calcium uniporter; MICU, Mitochondrial calcium uptake; mtDNA, Mitochondrial DNA; mPTP, Mitochondrial permeability transition pore; NCLX, Mitochondrial Na+/Ca2+ exchanger; NLRP3, NLR family pyrin domain containing 3; NO, Nitric oxide; O2−, Superoxide; OMM, Outer mitochondrial membrane; OXPHOS, Oxidative phosphorylation; PDH, Pyruvate dehydrogenase; RET, Reverse electron transfer; ROS, Reactive oxygen species; SLC25A20, Solute carrier family 25 member 20 (Carnitine-acylcarnitine translocase); SR, Sarcoplasmic reticulum; STING, Stimulator of interferon genes; TCA, Tricarboxylic acid cycle; UCP, Uncoupling protein; VDAC, Voltage-dependent anion channel

Possible Homo sapiens genes, matched automatically to the figure's text: UCP2, UCP3, SLC25A20, MCU
